The phenylpropanoid biosynthetic pathway in Marchantia polymorpha
Protection of naringenin chalcone by a pathogenesis‐related 10 protein promotes flavonoid biosynthesis in Marchantia polymorpha
. Yanfei Zhou, et al. New Phytol. 2025 May 05;247(1). PMC12138178, F1

Schematic of the phenylpropanoid biosynthetic pathway in Marchantia polymorpha. 4CL, 4‐COUMAROYL COA LIGASE; AUS, AUREUSIDIN SYNTHASE; C4H, CINNAMATE 4‐HYDROXYLASE; CHI, CHALCONE ISOMERASE; CHIL, CHALCONE ISOMERASE‐LIKE; CHS, CHALCONE SYNTHASE; DBR, double bond reductase; FNS, FLAVONE SYNTHASE; PAL, PHENYLALANINE AMMONIA LYASE; PKR, POLYKETIDE REDUCTASE; STCS, STILBENECARBOXYLATE SYNTHASE

Text mining of the figure suggests these Homo sapiens genes: PAM, LRIT1, SHCBP1, LYST, EIF2AK2
